Phosphatidylethanolamine biosynthesis in Brucella abortus (strain S19)

Class: Phospholipid metabolism

Sub-pathway: phosphatidylethanolamine from CDP-diacylglycerol
Step 2 of 2: Phosphatidylserine decarboxylase proenzyme, gene psd (BAbS19_I04340), UniProt B2S9U3, EC 4.1.1.65
  a 1,2-diacyl-sn-glycero-3-phospho-L-serine + H(+) = a 1,2-diacyl-sn-glycero-3-phosphoethanolamine + CO2 [RHEA:20828]
  Cofactors: pyruvate
  Location: Cell membrane; Peripheral membrane protein
  Evidence for the pathway: by sequence model
